A human signalling or metabolic network element (an asterisk marks a variant)

[Definition]
APP* -> Abeta -> PPID -> MPTP -> CYCS

[Steps]
1) APP* leads to Abeta (Amyloid beta protein 42, Amyloid beta protein 40).
2) Abeta activates PPID.
3) PPID activates MPTP (VDAC1, VDAC2, VDAC3, SLC25A4, SLC25A5, SLC25A6, SLC25A31).
4) MPTP leads to CYCS.

[Variants]
- 351v1 (APP*)  APP mutation

[Metabolites]
- Beta-amyloid protein 42 (C16515)
- Beta-amyloid protein 40 (C16514)

[Genes]
- APP; amyloid beta precursor protein (GeneID 351)
- PPID; peptidylprolyl isomerase D (GeneID 5481)
- VDAC1; voltage dependent anion channel 1 (GeneID 7416)
- VDAC2; voltage dependent anion channel 2 (GeneID 7417)
- VDAC3; voltage dependent anion channel 3 (GeneID 7419)
- SLC25A4; solute carrier family 25 member 4 (GeneID 291)
- SLC25A5; solute carrier family 25 member 5 (GeneID 292)
- SLC25A6; solute carrier family 25 member 6 (GeneID 293)
- SLC25A31; solute carrier family 25 member 31 (GeneID 83447)
- CYCS; cytochrome c, somatic (GeneID 54205)

The network described above: Mutation-caused aberrant Abeta to VGCC-Ca2+ -apoptotic pathway
KEGG network element N01006, Homo sapiens
Type: Variant

[Network maps]
- Alzheimer disease (nt06460)
- Pathways of neurodegeneration (nt06466)

[Pathways]
- Alzheimer disease (hsa05010)

[Diseases]
- Alzheimer disease (H00056)

[References]
- Pajak B et al. Killing Me Softly: Connotations to Unfolded Protein Response and Oxidative Stress in Alzheimer's Disease. Oxid Med Cell Longev 2016:1805304 (2016) doi:10.1155/2016/1805304
- Tan Y et al. Calcium channel blockers and Alzheimer's disease. Neural Regen Res 7:137-40 (2012) doi:10.3969/j.issn.1673-5374.2012.02.010
- Du H and Yan SS. Mitochondrial permeability transition pore in Alzheimer's disease: cyclophilin D and amyloid beta. Biochim Biophys Acta 1802:198-204 (2010) doi:10.1016/j.bbadis.2009.07.005
